Urea degradation in Actinobacillus pleuropneumoniae (Haemophilus pleuropneumoniae)

Class: Nitrogen metabolism

Sub-pathway: CO(2) and NH(3) from urea (urease route)
Step 1 of 1: Urease subunit gamma, gene ureA, UniProt O54418, EC 3.5.1.5
  urea + 2 H2O + H(+) = hydrogencarbonate + 2 NH4(+) [RHEA:20557]
  Location: Cytoplasm
  Evidence for the pathway: by sequence model
Step 1 of 1: Urease subunit beta, gene ureB, UniProt O54419, EC 3.5.1.5
  urea + 2 H2O + H(+) = hydrogencarbonate + 2 NH4(+) [RHEA:20557]
  Location: Cytoplasm
  Evidence for the pathway: by sequence model
Step 1 of 1: Urease subunit alpha, gene ureC, UniProt O54420, EC 3.5.1.5
  urea + 2 H2O + H(+) = hydrogencarbonate + 2 NH4(+) [RHEA:20557]
  Cofactors: Ni cation
  Location: Cytoplasm
  Evidence for the pathway: by sequence model
